Bexarotene
Xenopus tropicalis, Comparative Toxicogenomics Database, MeSH D000077610

Bexarotene analog results in decreased expression of mRNA:
- ASMT, CAPN3, CRYBA1, CRYBA2, CRYBA4, CRYBB1, CRYGN, CRYGS, ENDOU, GRK7, GUCA1B, KRT62, LIM2, MIP, NEUROD6, NRL, POMC, RGR (PMID 28689802)

Bexarotene analog results in increased expression of mRNA:
- ACTA1, ANKRD37, CDO1, CYP2E1, CYP4B1, DIO3, G6PC2, HSD17B2, PROCA1 (PMID 28689802)
